Receptor: Ror2
Organism: Mus musculus
Protein name: Tyrosine-protein kinase transmembrane receptor ROR2

Ligands in cell-cell communication lists:
1. Gdf5 (Growth/differentiation factor 5): listed by Baccin 2020, CellTalkDB, ConnectomeDB2025, LIANA mouse consensus, NicheNet v1, OmniPath ligrecextra, Skelly 2018; stimulation; Cytokine; secreted ligand; curators' verdict: not expressed; PMID 15569154
2. Wnt5a (Protein Wnt-5a): listed by Baccin 2020, CellTalkDB, ConnectomeDB2025, LIANA mouse consensus, NicheNet v1, OmniPath ligrecextra, Skelly 2018; predicted; stimulation; Cytokine; secreted ligand; curators' verdict: not expressed; PMID 26030277, 12839624, 16602827, 38780011, 39229119, 17203201, 21069266, 22017973, 20215527, 26690702, 23331499, 18606138
3. Wnt3 (Proto-oncogene Wnt-3): listed by CellTalkDB, ConnectomeDB2025, LIANA mouse consensus, NicheNet v1; inferred from the human pair; predicted; PMID 15388793
4. Wnt1 (Proto-oncogene Wnt-1): listed by ConnectomeDB2025, LIANA mouse consensus, NicheNet v1; inferred from the human pair; predicted; PMID 15388793
5. Cthrc1 (Collagen triple helix repeat-containing protein 1): listed by ConnectomeDB2025, LIANA mouse consensus; PMID 18606138
6. Dsc2 (Desmocollin-2): listed by NicheNet v1; predicted
7. Dsg2 (Desmoglein-2): listed by NicheNet v1; predicted
8. Efnb1 (Ephrin-B1): listed by NicheNet v1; predicted
9. Efnb2 (Ephrin-B2): listed by NicheNet v1; predicted
10. Jag2 (Protein jagged-2): listed by NicheNet v1; predicted
11. Pcdh7: listed by NicheNet v1; predicted
12. Rtn4 (Reticulon-4): listed by NicheNet v1; predicted
13. Wnt11 (Protein Wnt-11): listed by ConnectomeDB2025; inferred from the human pair; PMID 34911552
14. Wnt2 (Protein Wnt-2): listed by NicheNet v1; predicted
15. Wnt2b (Protein Wnt-2b): listed by ConnectomeDB2025; inferred from the human pair; PMID 39229119
16. Wnt3a (Protein Wnt-3a): listed by NicheNet v1; predicted
17. Wnt4 (Protein Wnt-4): listed by NicheNet v1; predicted
18. Wnt5b (Protein Wnt-5b): listed by ConnectomeDB2025; inferred from the human pair; PMID 38123680
19. Wnt7a (Protein Wnt-7a): listed by NicheNet v1; predicted
20. Wnt8a (Protein Wnt-8a): listed by ConnectomeDB2025; inferred from the human pair; PMID 30060804